Release, Cytokine leads to Activation of inflammation pathway
Key event relationship 3753, AOP-Wiki
Upstream event: Release, Cytokine
Downstream event: Activation of inflammation pathway

Part of:
- Co-exposure to microplastics and cadmium leading to progression from NAFLD to liver tumorigenesis (AOP 638)